Thermodynamics of the reactions of L-threonate dehydrogenase (EC 1.1.1.129), NIST TECRDB

L-threonate(aq) + NAD(aq) = 3-oxo-L-threonate(aq) + NADH(aq)
  Aspen A.J.; Jakoby W.B.; J. Biol. Chem.; 239 710 (1964). Method: spectrophotometry. Buffer: phosphate (0.3 mol dm-3).
  - K' 0.00553, T 298.15 K, pH 6.9, rating C
  - K' 0.000342, T 298.15 K, pH 7, rating C
  - K' 0.00125, T 298.15 K, pH 7.75, rating C